# D-arabinose degradation I (PW002038)

Organism: Escherichia coli K-12 MG1655
Source: ECMDB

## Proteins
L-fucose isomerase (fucI, b2802, P69922); L-fucose-proton symporter (fucP, b2801, P11551); L-fuculokinase (fucK, b2803, P11553); L-fuculose phosphate aldolase (fucA, b2800, P0AB87); Lactaldehyde dehydrogenase (aldA, b1415, P25553)

## Metabolites
Adenosine monophosphate; Adenosine triphosphate; D-Ribulose; D-Ribulose-1-phosphate; Glycolaldehyde; Glycolic acid; Hydrogen ion; NAD; NADH; Water

## Reactions of these enzymes among the pathway's metabolites
1. D-Ribulose + Adenosine triphosphate => D-Ribulose-1-phosphate + Adenosine monophosphate + Hydrogen Ion; enzyme: L-fuculokinase (fucK)
2. D-Ribulose + Adenosine triphosphate => Adenosine diphosphate + Hydrogen ion + D-Ribulose-1-phosphate + ADP; enzyme: L-fuculokinase (fucK)
3. D-Ribulose + Adenosine triphosphate => Adenosine diphosphate + Hydrogen Ion + D-Ribulose-1-phosphate; enzyme: L-fuculokinase (fucK)
4. Glycolaldehyde + NAD + Water => Glycolic acid + NADH + 2 Hydrogen Ion; enzyme: Lactaldehyde dehydrogenase (aldA)